mitogen-activated protein kinase kinase
EC 2.7.12.2
Class: Transferases > Transferring phosphorus-containing groups > Dual-specificity kinases (those acting on Ser/Thr and Tyr residues)
Systematic name: ATP:protein phosphotransferase (MAPKKK-activated)
Also called: MAP kinase kinase; MAP kinase kinase 4; MAP kinase kinase 7; MAP kinase or ERK kinase; MAP2K; MAPKK; MAPKK1; MEK; MEK1; MEK2; MKK; MKK2; MKK4; MKK6; MKK7; STK27

[Reaction]
  ATP + a protein = ADP + a phosphoprotein

[Reactions in KEGG]
  ATP + Protein tyrosine <=> ADP + Protein tyrosine phosphate (R02584)
  ATP + Protein <=> ADP + Phosphoprotein (R00162)

[Substrates]
  ATP; protein

[Products]
  ADP; phosphoprotein

[Comment]
  This enzyme is a dual-specific protein kinase and requires mitogen-activated protein kinase kinase kinase (MAPKKK) for activation. It is required for activation of EC 2.7.11.24, mitogen-activated protein kinase. Phosphorylation of MEK1 by Raf involves phosphorylation of two serine residues [5]. Mitogen-activated protein kinase (MAPK) signal transduction pathways are among the most widespread mechanisms of cellular regulation. Mammalian MAPK pathways can be recruited by a wide variety of stimuli including hormones (e.g. insulin and growth hormone), mitogens (e.g. epidermal growth factor and platelet-derived growth factor), vasoactive peptides (e.g. angiotensin-II and endothelin), inflammatory cytokines of the tumour necrosis factor (TNF) family and environmental stresses such as osmotic shock, ionizing radiation and ischemeic injury.

[Orthologs]
  mitogen-activated protein kinase kinase 4/5 (MKK4_5, K13413): Arabidopsis MKK4, MKK5
  mitogen-activated protein kinase kinase 2 (MAP2K2, MEK2, K04369): human MAP2K2
  mitogen-activated protein kinase kinase (STE7, K11226): budding yeast STE7
  mitogen-activated protein kinase kinase 3 (MKK3, K20607): Arabidopsis MKK3
  mitogen-activated protein kinase kinase 9 (MKK9, K20604): Arabidopsis MKK9
  mitogen-activated protein kinase kinase 6 (MAP2K6, MKK6, K04433): human MAP2K6
  mitogen-activated protein kinase kinase (MKK1_2, K08294): budding yeast MKK1, MKK2
  mitogen-activated protein kinase kinase 3 (MAP2K3, MKK3, K04432): human MAP2K3
  mitogen-activated protein kinase kinase SIMKK (SIMKK, K14511)
  mitogen-activated protein kinase kinase (PBS2, K11227): budding yeast PBS2
  mitogen-activated protein kinase kinase 2 (MKK2, K20603): Arabidopsis MKK2
  mitogen-activated protein kinase kinase 5 (MAP2K5, MEK5, K04463): human MAP2K5
  PDZ-binding kinase (PBK, K08865): human PBK
  mitogen-activated protein kinase kinase 1 (MAP2K1, MEK1, K04368): human MAP2K1; Arabidopsis MKK6
  mitogen-activated protein kinase kinase 4 (MAP2K4, MKK4, K04430): human MAP2K4
  dual specificity mitogen-activated protein kinase kinase JKK-1 (JKK1, K19763)
  mitogen-activated protein kinase kinase 1 (MEK1, MKK1, K20602): Arabidopsis MEK1
  mitogen-activated protein kinase kinase 7 (MAP2K7, MKK7, K04431): human MAP2K7

[History]
  EC 2.7.12.2 created 2005

[References]
  Mordret G. MAP kinase kinase: a node connecting multiple pathways. Biol Cell 79:193-207 (1993) PMID:8004006
  Zheng CF and Guan KL. Cloning and characterization of two distinct human extracellular signal-regulated kinase activator kinases, MEK1 and MEK2. J Biol Chem 268:11435-9 (1993) PMID:8388392
  Wu J et al. Identification and characterization of a new mammalian mitogen-activated protein kinase kinase, MKK2. Mol Cell Biol 13:4539-48 (1993) PMID:8393135
  Alessi DR et al. Identification of the sites in MAP kinase kinase-1 phosphorylated by p74raf-1. EMBO J 13:1610-9 (1994) PMID:8157000
  Pham CD et al. Characterization of MEK1 phosphorylation by the v-Mos protein. Oncogene 10:1683-8 (1995) PMID:7731726
  Han J et al. Characterization of the structure and function of a novel MAP kinase kinase (MKK6). J Biol Chem 271:2886-91 (1996) PMID:8621675
